Curated chemical-gene interactions, Comparative Toxicogenomics Database
Organism: Homo sapiens

Effects on cell and tissue processes:
- the compound inhibits the reaction [PLA2G10 protein results in increased arachidonic acid secretion], in Motor Neurons, Cell Line, Tumor (PMID 23266427)
- the compound inhibits the reaction [PLA2G5 protein results in increased arachidonic acid secretion], in Motor Neurons, Cell Line, Tumor (PMID 23266427)

Compound: methyl indoxam (MeSH C546301)
